MNXR109448: 4-chlorobenzoyl-CoA:NADP+ oxidoreductase (halogenating)

Reaction: 2,4-dichlorobenzoyl-CoA (MNXM3154) + NADPH (MNXM738702) = NADP(+) (MNXM5) + 4-chlorobenzoyl-CoA (MNXM727349) + chloride (MNXM735978)
Mass and charge balanced.
EC numbers: 1.21.1.2 (2,4-dichlorobenzoyl-CoA reductase); 1.3.1.63 (Transferred entry: 1.21.1.2)

The same reaction in each source database:
- KEGG R05276 (4-chlorobenzoyl-CoA:NADP+ oxidoreductase (halogenating)): 4-Chlorobenzoyl-CoA + Hydrochloric acid + NADP+ <=> 2,4-Dichlorobenzoyl-CoA + NADPH + H+
- MetaCyc 1.3.1.63-RXN: 4-chlorobenzoyl-coA + chloride + NADP+ <= 2,4-dichlorobenzoyl-CoA + NADPH
- Rhea 23076: 4-chlorobenzoyl-CoA + chloride + NADP(+) = 2,4-dichlorobenzoyl-CoA + NADPH
- ModelSEED rxn03588 (4-chlorobenzoyl-CoA:NADP+ oxidoreductase (halogenating); 2,4-dichlorobenzoyl-CoA reductase; R05276): NADP + Cl- + 4-Chlorobenzoyl-CoA = NADPH + 2,4-Dichlorobenzoyl-CoA
